isocitrate O-dihydroxycinnamoyltransferase
Rhea reaction RHEA:20756

Enzyme classification: EC 2.3.1.126, isocitrate O-dihydroxycinnamoyltransferase
Equation: D-threo-isocitrate + (E)-caffeoyl-CoA = 2-[(E)-caffeoyl]-D-threo-isocitrate(3-) + CoA
Participants:
- D-threo-isocitrate [D-threo-isocitrate(3−)]: CHEBI:15562; formula C6H5O7, charge -3; SMILES O=C([O-])C[C@H](C(=O)[O-])[C@@H](O)C(=O)[O-]
- (E)-caffeoyl-CoA [trans-caffeoyl-CoA(4−)]: CHEBI:87136; formula C30H38N7O19P3S, charge -4; SMILES CC(C)(COP(=O)([O-])OP(=O)([O-])OC[C@H]1O[C@@H](n2cnc3c(N)ncnc32)[C@H](O)[C@@H]1OP(=O)([O-])[O-])[C@@H](O)C(=O)NCCC(=O)NCCSC(=O)/C=C/c1ccc(O)c(O)c1
- 2-[(E)-caffeoyl]-D-threo-isocitrate(3-) [2-[(E)-caffeoyl]-D-threo-isocitrate(3−)]: CHEBI:153067; formula C15H11O10, charge -3; SMILES O=C([O-])C[C@H](C(=O)[O-])[C@@H](OC(=O)/C=C/c1ccc(O)c(O)c1)C(=O)[O-]
- CoA [coenzyme A(4−)]: CHEBI:57287; formula C21H32N7O16P3S, charge -4; SMILES CC(C)(COP(=O)([O-])OP(=O)([O-])OC[C@H]1O[C@@H](n2cnc3c(N)ncnc32)[C@H](O)[C@@H]1OP(=O)([O-])[O-])[C@@H](O)C(=O)NCCC(=O)NCCS
Reaction SMILES (left to right): O=C([O-])C[C@H](C(=O)[O-])[C@@H](O)C(=O)[O-].CC(C)(COP(=O)([O-])OP(=O)([O-])OC[C@H]1O[C@@H](N2C=NC3=C2N=CN=C3N)[C@H](O)[C@@H]1OP(=O)([O-])[O-])[C@@H](O)C(=O)NCCC(=O)NCCSC(=O)/C=C/C1=CC(O)=C(O)C=C1>>O=C([O-])C[C@H](C(=O)[O-])[C@@H](OC(=O)/C=C/C1=CC(O)=C(O)C=C1)C(=O)[O-].CC(C)(COP(=O)([O-])OP(=O)([O-])OC[C@H]1O[C@@H](N2C=NC3=C2N=CN=C3N)[C@H](O)[C@@H]1OP(=O)([O-])[O-])[C@@H](O)C(=O)NCCC(=O)NCCS
Status: approved, chemically balanced.
Gene Ontology function: GO:0047168 isocitrate O-dihydroxycinnamoyltransferase activity
Cross-references: MetaCyc 2.3.1.126-RXN; KEGG R01946
Comment: Published in: Strack, D., Leicht, P., Bokern, M., Wray, V. and Grotjahn, L. Hydroxycinnamic acid-esters of isocitric acid - accumulation and enzymatic-synthesis in Amaranthus cruentus. Phytochemistry 26 (1987) 2919–2922.
